A KEGG ortholog group

[Pathways]
- Lysosome (map04142)

[Diseases]
- Multiple sulfatase deficiency (H00272)
- Sphingolipidosis (H00423)

[Functional classification]
- Enzymes > 1. Oxidoreductases > 1.8  Acting on a sulfur group of donors > 1.8.3  With oxygen as acceptor > 1.8.3.7  this ortholog

This ortholog is formylglycine-generating enzyme.
KEGG ortholog K13444
Symbol: SUMF1, FGE
EC: 1.8.3.7

[Genes in model organisms]
- Homo sapiens (human): SUMF1
- Mus musculus (house mouse): Sumf1
- Drosophila melanogaster (fruit fly): CG7049
- Rattus norvegicus (rat): Sumf1
- Danio rerio (zebrafish): sumf1
- Mycobacterium tuberculosis H37Rv: Rv0712

[Cross-references]
- COG: COG1262

[References]
- Cosma MP et al. The multiple sulfatase deficiency gene encodes an essential and limiting factor for the activity of sulfatases. Cell 113:445-56 (2003) doi:10.1016/S0092-8674(03)00348-9
- Preusser-Kunze A et al. Molecular characterization of the human Calpha-formylglycine-generating enzyme. J Biol Chem 280:14900-10 (2005) doi:10.1074/jbc.M413383200
- Carlson BL et al. Function and structure of a prokaryotic formylglycine-generating enzyme. J Biol Chem 283:20117-25 (2008) doi:10.1074/jbc.M800217200
